Relations of Homo sapiens RBM5-AS1 in Comparative Toxicogenomics Database, through Pathway Commons

RBM5-AS1 is affected by Lactic Acid [PMID 30851411]; sodium arsenite [PMID 34032870]; triclosan [PMID 30510588].